A glycan

Properties:
Mass: 865.8 (Cer)
Composition: (Gal)2 (Glc)1 (Glc6Me)1 (GlcNAc)1 (Cer)1

Name of this glycan: (Gal)2 (Glc)1 (Glc6Me)1 (GlcNAc)1 (Cer)1
KEGG glycan G06081

Cross-references:
CCSD
GlyTouCan: G19250MT
JCGGDB: JCGG-STR001824
